acetylsalicylic acid lysinate
Homo sapiens, Comparative Toxicogenomics Database, MeSH C010395

Interactions in context:
- acetylsalicylic acid lysinate inhibits the reaction [IL4 results in increased expression of CYSLTR1 mRNA] (PMID 19767084)
- acetylsalicylic acid lysinate inhibits the reaction [IL4 results in increased expression of FCER1A mRNA] (PMID 19767084)
- acetylsalicylic acid lysinate affects the reaction [IL4 results in increased activity of STAT6 protein] (PMID 19767084)
- acetylsalicylic acid lysinate inhibits the reaction [IL4 results in increased phosphorylation of STAT6 protein] (PMID 19767084)
